Category: HEK
Organism: Homo sapiens
Source: CSPA celltype, cell type

Members (472):
ABCA2, ABCB1, ABCC4, ABCC5, ACE, ACP2, ACVR2A, ADAM10, ADAM15, ADAM17, ADAM22, ADCY3, ADCY9, ADGRA3, ADGRE2, ADGRE5, ADGRG2, ADGRG6, ADGRL2, ADRA2C, AKAP11, ALCAM, AMIGO1, ANO5, ANO6, ANTXR1, APMAP, ASAH1, ASIC1, ASPH, ATG9A, ATP1B1, ATP1B2, ATP1B3, ATP6AP1, ATP6V0A1, ATP6V0A2, ATRAID, ATRN, B3GNT2, B4GALT3, BCHE, BMPR2, BPNT2, BSG, BST2, BTN2A1, C1orf159, CACHD1, CACNA2D1
CACNA2D2, CADM1, CADM2, CADM4, CALU, CASD1, CCDC126, CCT4, CD109, CD151, CD164, CD276, CD302, CD40, CD44, CD46, CD47, CD55, CD58, CD59, CD63, CDH2, CDH4, CELSR1, CELSR2, CEMIP2, CHST11, CHST12, CLCN2, CLDND1, CLMP, CLPTM1, CLPTM1L, CLU, CNNM2, CNNM4, CNTN1, CNTNAP1, COL14A1, COLEC12, COLGALT1, CPD, CPM, CR2, CRELD2, CSF1, CSPG4, CSPG5, CTSC, CTSD
CTSL, CXADR, CXCL16, DAG1, DCBLD1, DCBLD2, DGCR2, DPP4, DSC2, DSG2, ECE1, EFCAB14, EFNA5, EFNB1, EFNB2, EFNB3, EGFR, EMB, EMC1, EMP3, ENO1, ENPEP, ENPP1, ENTPD7, EPHA2, EPHA4, EPHB2, EPHB4, ERAP2, ERBB2, ERLIN1, ERMP1, ERO1A, ERO1B, EXTL3, F2R, F3, FAM171A1, FAM174A, FAM174B, FAM234A, FAM234B, FAS, FAT1, FAT3, FAT4, FGFR1, FGFR2, FGFR3, FGFRL1
FKBP10, FOLR1, FRAS1, FREM2, FSTL1, GAA, GAPDH, GAPDHS, GBA1, GLA, GLCE, GLG1, GLMP, GLT8D1, GNPTAB, GOLIM4, GOLM1, GOLM2, GPC1, GPM6B, GPR107, GPR155, GRID1, GUSB, GXYLT1, HEG1, HEXA, HGSNAT, HHLA2, HLA-DPA1, HLA-DPB1, HNRNPK, HPX, HS2ST1, HSP90B1, HSPA8, HSPD1, HYOU1, ICAM1, ICAM5, ICOSLG, IFNAR1, IFNAR2, IFNGR1, IGF1R, IGF2R, IGSF3, IGSF8, IL10RB, IL17D
IL17RA, IL18R1, IL6ST, INSR, ITFG1, ITGA1, ITGA2, ITGA3, ITGA4, ITGA5, ITGA6, ITGA9, ITGAV, ITGB1, ITGB5, ITPR1, ITPRIP, JAG1, JAG2, JAM2, JAM3, KIAA1549, KIRREL1, L1CAM, LAMA5, LAMB1, LAMC1, LAMP1, LAMP2, LAMP3, LEPR, LGALS3BP, LIFR, LMAN2, LMBRD1, LMBRD2, LMF2, LNPEP, LRP1, LRP5, LRPAP1, LRRC4B, LRRC8B, LSAMP, LYPD3, M6PR, MAN2A1, MAN2A2, MAN2B1, MBTPS2
MCAM, MCOLN1, MEGF8, MERTK, MET, MFAP3L, MFGE8, MFSD8, MGAT4B, MGAT5, MIA3, MICA, MICB, MME, MPZL1, MPZL2, MRC2, MST1R, MYORG, NAGLU, NAGPA, NCAM1, NCR3LG1, NCSTN, NECTIN1, NECTIN3, NEO1, NLGN1, NOTCH1, NPC1, NPTN, NPTX1, NPTX2, NRCAM, NRP1, NUP210, P3H1, P3H4, P4HA1, PA2G4, PACC1, PANX1, PCDH1, PCDH19, PCDH7, PCDH9, PCDHGB1, PCDHGC3, PCYOX1, PGAP6
PIEZO1, PIGN, PIGS, PIGT, PLAUR, PLD3, PLOD1, PLOD2, PLOD3, PLPP1, PLXNA1, PLXNA2, PLXNB1, PLXNB2, PODXL, PODXL2, POGLUT3, POMT1, PON2, PPIB, PPM1L, PRNP, PROCR, PROM1, PTGFRN, PTK7, PTPRF, PTPRG, PTPRJ, PTPRK, PTPRM, PTPRS, PVR, RFNG, RNF13, RNF149, ROBO1, ROR2, RPL18, RPL27A, RPL28, RPN1, RTN4R, RYK, S1PR1, S1PR2, SCAP, SCARA3, SCARB1, SCARB2
SCARF2, SDK1, SDK2, SEL1L, SEL1L3, SEMA4B, SEMA4C, SEMA4D, SEMA4F, SERINC1, SERPINH1, SEZ6L2, SIRPA, SLC11A2, SLC12A2, SLC12A6, SLC12A9, SLC15A4, SLC19A1, SLC19A2, SLC1A3, SLC1A4, SLC1A5, SLC22A23, SLC22A4, SLC22A5, SLC26A2, SLC29A1, SLC29A2, SLC2A1, SLC2A13, SLC2A4, SLC36A4, SLC38A1, SLC39A10, SLC39A14, SLC39A6, SLC3A2, SLC44A2, SLC44A5, SLC45A4, SLC46A1, SLC4A7, SLC6A11, SLC6A15, SLC6A8, SLC6A9, SLC7A1, SLC7A2, SLC8B1
SLC9A7, SLCO3A1, SLCO4A1, SLCO4C1, SLIT2, SMO, SORT1, SPPL2A, SPPL2B, SPRING1, SQOR, SRSF3, SSR2, ST3GAL1, ST3GAL4, ST3GAL6, STIM1, STT3A, STT3B, SUCO, SUMF1, SUN2, SUSD5, SV2A, SYPL1, TBXA2R, TCTN2, TENM3, TENM4, TFRC, TIMP1, TM2D1, TM2D3, TM9SF1, TM9SF3, TMED9, TMEM106B, TMEM106C, TMEM131, TMEM179B, TMEM181, TMEM245, TMEM30A, TMEM63B, TMEM63C, TMEM87A, TMEM9, TMEM94, TMX3, TNFRSF11A
TNFRSF1A, TOR1AIP2, TOR1B, TPBG, TSPAN13, TSPAN15, TSPAN18, TSPAN3, TSPAN33, TSPAN6, TTC17, TTYH3, TXNDC15, TYRO3, ULBP2, UNC5A, UNC5B, UST, VASN, VIPR1, WNT11, WNT5A